4,4'-Thiodianiline
KEGG compound C19303
Also called: 4,4'-Thiobisbenzenamine

Properties
* Formula: C12H12N2S
* Exact mass: 216.0721
* Mol weight: 216.30

Cross-references
* CAS: 139-65-1
* PubChem: 124489975
* ChEBI: 82374
